A human disease entry

Name of this disease: Univentricular heart
KEGG disease H01787
Category: Congenital malformation

Univentricular heart is a term used to describe a wide variety of structural cardiac abnormalities associated with a functional single ventricular chamber. Truly solitary ventricles are exceedingly rare. It is generally agreed that the atrioventricular connection is central in defining the univentricular heart. More specifically, the well-developed ventricle may be designated left, right, or indeterminate. Clinical manifestations hinge on the presence or absence of pulmonary outflow obstruction. Without pulmonary stenosis, infants with low pulmonary resistance present with signs and symptoms typical of large left-to-right shunting, ie, congestive heart failure and failure-to-thrive. A certain degree of pulmonary stenosis is physiologically desirable to prevent pulmonary overcirculation. However, severe pulmonary stenosis or atresia may result in profound hypoxemia and cyanosis.

Classification
Human diseases in ICD-11 classification > 20 Developmental anomalies > Structural developmental anomalies primarily affecting one body system > Structural developmental anomalies of the circulatory system > Structural developmental anomaly of heart or great vessels > LA89  Functionally univentricular heart

Cross-references
ICD-11: LA89

References
Khairy P et al. Univentricular heart. Circulation 115:800-12 (2007) doi:10.1161/CIRCULATIONAHA.105.592378
Krishnan U. Univentricular heart: management options. Indian J Pediatr 72:519-24 (2005) doi:10.1007/BF02724431
